A KEGG ortholog group

The ortholog described above: antitoxin VapB24/25/29/31/33/37/38/39/41/43/44/48
KEGG ortholog K28144
Symbol: vapB24S
